Reaction: UDP + quercetin 3-O-beta-D-glucoside = UDP-alpha-D-glucose + CPD-520
Not balanced or not checked.
Compounds:
- UDP (MNXM1102128; chebi:58223), C9H11N2O12P2, charge -3, SMILES O=C1C=CN([C@@H]2O[C@H](COP(=O)([O-])OP(=O)([O-])[O-])[C@@H](O)[C@H]2O)C(=O)N1
- quercetin 3-O-beta-D-glucoside (MNXM731494; chebi:144437), C21H19O12, charge -1, SMILES O=C1C(O[C@@H]2O[C@H](CO)[C@@H](O)[C@H](O)[C@H]2O)=C(C2=CC(O)=C(O)C=C2)OC2=C1C(O)=CC([O-])=C2
- UDP-alpha-D-glucose (MNXM1364019; chebi:58885), C15H22N2O17P2, charge -2, SMILES O=C1C=CN([C@@H]2O[C@H](COP(=O)([O-])OP(=O)([O-])O[C@H]3O[C@H](CO)[C@@H](O)[C@H](O)[C@H]3O)[C@@H](O)[C@H]2O)C(=O)N1
- CPD-520 (MNXM507048; seedM:cpd29736)

The same reaction in each source database:
- ModelSEED: UDP-glucose + CPD-520 = UDP + glucosyl 3-quercetin

Names: RXN1F-462; reac_1202

Source identifiers: ModelSEED rxn31009
MetaNetX MNXR179574
